glycolysis I (from glucose 6-phosphate) (part 1 of 2)

Organisms with evidence: Zea mays, Arabidopsis thaliana
Source: PlantCyc 17.0

Steps (part 1 of 2):
1. β-D-fructofuranose 1,6-bisphosphate + H2O => β-D-fructofuranose 6-phosphate + phosphate (EC 3.1.3.11; F16BDEPHOS-RXN)
   enzyme: fructose-1,6-bisphosphatase [Arabidopsis thaliana], encoded by FINS1 (AT1G43670); evidence: PMID 21253566, 10998187, 18811733, 1849642. Note: FINS1 is a fructose-1,6-bisphosphatase based on enzymatic assays performed on Arabidopsis thaliana col protoplasts overexpressing FINS1. Mutation of two conserved serine residues (S126A, S127A) abolishes the enzyme's catalytic activity. Unlike its chloroplastic counterpart cpFBP, FINS1 likely plays a role in sucrose cytosolic metabolism in the light. Therefore, it is not surprising that fins1 mutants have reduced levels of sucrose and have elevated levels of starch during the day. This enzyme, in addition to catalyzing the formation of D-fructose-6-phosphate, appears to play a role in fructose-mediated signaling that is independent of its enzymatic activity. In addition, atcfbp-1 mutants have reduced photosynthetic rates. Although FINS1 is expected to be cytosolic, a GFP-tagged version localizes to the cytoplasm and the nucleus. It is unclear whether its signaling function depends on its nuclear localization. FBPase enzymes typically exist as homotetrameric complexes, but this has not yet been experiementally verified for FINS1. In addition, these enzymes are typically subject to allosteric inhibition by β-D-fructose 2,6-bisphosphate and AMP.
   enzyme: fructose 1,6-bisphosphatase [Arabidopsis thaliana], encoded by HCEF1 (AT3G54050); evidence: PMID 18811733, 1849642, 10581254. Note: Note: The information concerning this enzyme described below was determined using HCEF1 from Arabidopsis thaliana. However, there is no strong evidence that sequence of the HCEF1 protein from Arabidopsis thaliana is notably different from the protein sequence for Arabidopsis thaliana, therefore it seems likely the the proteins will behave in the same manner. HCEF1 is a chloroplastic fructose 1,6-bisphosphatase (FBPase)[PMID 15028209, 16207701, 15448173]. This enzyme likely plays a role in the Calvin-Benson-Bassham cycle in the stroma of the chloroplast [PMID 16207701, 15448173]. Although it is not predicted to have a direct role in cytosolic sucrose formation (which involves the cytosolic FBP), plants with reduced levels of HCEF1 have increased levels of sucrose. They also have net higher photosynthetic rates and higher cyclic electron flow [PMID 20081115, 15448173], in contrast to plants with reduced cytosolic FBP that exhibit a reduction in photosynthesis. FBPase enzymes typically exist as homotetrameric complexes, but this has not yet been experiementally verified for HCEF1. In addition, these enzymes are typically subject to allosteric inhibition by β-D-fructose 2,6-bisphosphate and AMP. Although the cytosolic and chloroplastic versions of this protein are structurally quite similar, the chloroplastic isoforms typically have an extra loop of 20–30 amino acids that contains three cysteines that are required for the disulfide bridge that allows for light-mediated redox-based regulation of this enzyme.
   follows step 4
2. an [HPr protein]-Nπ-phospho-L-histidine [in] + D-glucopyranose [out] => D-glucopyranose 6-phosphate [in] + an [HPr]-L-histidine [in] (EC 2.7.1.199; TRANS-RXN-157)
   no enzyme is linked to this step in the database
3. α-D-glucose 6-phosphate <=> β-D-fructofuranose 6-phosphate (EC 5.3.1.9; PGLUCISOM-RXN)
   enzyme: glucose-6-phosphate isomerase [Spinacia oleracea], encoded by GPIS; evidence: PMID 9651529. Note: Higher plants have two isoforms of glucose-6-phosphate isomerase, a cytosolic enzyme and a chloroplast enzyme. Both have been purified from spinach. The protein sequences were used to clone the corresponding cDNAs.
   enzyme: phosphoglucose isomerase [Arabidopsis thaliana], encoded by PGI1 (AT4G24620); evidence: PMID 10806248. Note: An Arabidopsis mutant (pgi1-1) with a missense mutation of the PGI1 gene has a reduced plastidic phosphoglucose isomerase (PGI) activity representing only 6.5% of that of the wild-type. The mutant is deficient in starch synthesis.
   enzyme: phosphoglucose isomerase [Musa acuminata], gene not recorded; evidence: PMID 11758906. Note: A protein with phosphoglucose isomerase activity was partially purified from the pulp of peeled banana Musa acuminata fruits. In fact, the purification procedure revealed two pools with the same activity. Those pools were named Pool Sephacryl 1 (PGI1) and Pool Sephacryl 2 (PGI2), and represent protein fraction of higher and lower ionic strength, respectively. PGI1 has an pI value of 5.15. The activities of both pools are relatively similar (in the 700-900 μmol glucose 6-phosphate.h^-1 range) but differ in terms of heat-resistance, with PGI1 being most heat-resistant (70% of original activity remains after 10 min at 56°C).
   enzyme: phosphoglucose isomerase [Musa acuminata], gene not recorded; evidence: PMID 11758906. Note: A protein with phosphoglucose isomerase activity was partially purified from the pulp of peeled banana Musa acuminata fruits. In fact, the purification procedure revealed two pools with the same activity. Those pools were named Pool Sephacryl 1 (PGI1) and Pool Sephacryl 2 (PGI2), and represent protein fraction of higher and lower ionic strength, respectively. PGI2 has an pI value of 6.41. The activities of both pools are relatively similar (in the 700-900 μmol glucose 6-phosphate.h^-1 range) but differ in terms of heat-resistance, with PGI2 being least heat-resistant (30% of original activity remains after 10 min at 56°C).
   enzyme: phosphohexose isomerase [Triticum aestivum], gene not recorded; inhibited by Hg2+, D-gluconate 6-phosphate (competitive), Ni2+, Zn2+, D-ribose 5-phosphate (competitive), D-ribulose 5-phosphate (competitive), Sr2+, Cd2+; evidence: PMID 2341161. Note: An amyloplastic protein with phosphohexose isomerase activity was partially purified from the immature endosperm of wheat (Triticum aestivum) grains collected 26 days after anthesis. The enzyme was purified 133-fold, and its kinetic characteristics were determined. Although the enzyme showed a pH optimum around 8.6, it retained a relatively high activity upto pH 10.0. The enzyme displayed typical hyperbolical kinetics with both β-D-glucose 6-phosphate and β-D-fructofuranose 6-phosphate. pH affected the Km (F6P): whereas the Km (F6P) remained the same at pH 7.0 and 8.6, its value was much higher (390 μM) at pH 9.5. The purified enzyme was stable at 4 C for more than a month and did not lost any activity when incubated at 40 C for 15 min, but lost 50% activity at 55 C. The F6P/G6P ratio was determined as approximately 3:1, suggesting that this enzyme is involved in starch biosynthesis. A number of inhibitors were tested, out of which only D-gluconate 6-phosphate (Ki 180 μM), D-ribose 5-phosphate (Ki 140 μM) and D-ribulose 5-phosphate (Ki 130 μM) were physiologically significant. A number of pentose phosphate pathway intermediates did show inhibitory activity towards the enzyme, which was however not deemed physiologically significant.
4. ATP + β-D-fructofuranose 6-phosphate => H+ + ADP + β-D-fructofuranose 1,6-bisphosphate (EC 2.7.1.11; 6PFRUCTPHOS-RXN)
   enzyme: 6-phosphofructokinase [Arabidopsis thaliana], encoded by AT4G32840, AT5G56630, AT5G61580, AT4G26270, AT4G29220
   enzyme: 6-phosphofructokinase [Musa acuminata], gene not recorded; inhibited by 3-phospho-D-glyceroyl phosphate, 2-phosphoglycolate, phosphoenolpyruvate, ADP; evidence: PMID 12721855. Note: Two enzymes with ATP-dependent fructose 6-phosphate 1-phosphotransferase activity (PFK) resolved into distinct peaks by FPLC were isolated from clarified extracts of Musa acuminata fruits (which had been treated with ethene and allowed to ripen for five days at 25°C). The second peak named PFK II (this enzyme) was purified 344-fold to a final specific activity of 5.5 units.mg^-1. Both isoforms (PFK I and PFK II) were unstable and could not be purified beyond gel filtration FPLC. However, since the unpure preparations were devoid of contaminating activities (listed in ), the preparations were considered suitable for further kinetic characterization. No activity was detected when β-D-fructofuranose 6-phosphate was replaced by β-D-glucose 6-phosphate, β-D-glucopyranose 1-phosphate or β-D-fructofuranose 1-phosphate. Positive cooperativity was demonstrated for β-D-fructofuranose 6-phosphate, whereas ATP binding followed Michaelis-Menten kinetics. Alternative nucleoside triphosphates can be used in place of ATP (although it is the preferred form), but, when ADP, UDP or PPi were used, no activity was detected.
   enzyme: 6-phosphofructokinase [Ricinus communis], gene not recorded; inhibited by 2-phospho-D-glycerate, ATP, 3-phospho-D-glycerate, phosphoenolpyruvate, 2-phosphoglycolate; evidence: PMID 16667239. Note: An enzyme with ATP:fructose 6-phosphate 1-phosphotransferase (PFK) was isolated from the leaf chloroplasts of Ricinus communis. The enzyme was shown to be more stable than its cytosolic counterpart (see cytosolic 6-phosphofructokinase; this is in contrast to what had been observed for cucumber PFKs, where the cytosolic isoform was the more stable ). 99% of the contaminating hexose phosphate isomerase activity in the preparation was removed by AMP-agarose chromatography. The enzyme exhibits hyperbolic ATP saturation kinetics at both pH 8.0 and 7.0. At pH 8.0, the enzyme is inhibited by ATP at concentrations above 5 mM, whereas, at pH 7.2, it is strongly inhibited by ATP concentrations above 0.5 mM. High concentrations of β-D-fructofuranose 6-phosphate relieve the ATP inhibition. Inhibition studies suggest that this enzyme is inactive during starch buildup and is activated during starch degradation.
   enzyme: 6-phosphofructokinase [Ricinus communis], gene not recorded; activated by citrate (allosteric), β-D-fructofuranose 6-phosphate (allosteric); inhibited by phosphoenolpyruvate, sodium sulfate, ADP (uncompetitive), ADP (competitive), 2-phospho-D-glycerate, 3-phospho-D-glycerate, ATP; located in leucoplast; evidence: PMID 16667239, 6448583, 6448584. Note: An enzyme with ATP:fructose 6-phosphate 1-phosphotransferase (PFK) was isolated from crude endosperm extracts of Ricinus communis [PMID 6448583, 16667239]. The enzyme has a pH optimum from 7.6 to 8.0.
   enzyme: 6-phosphofructokinase [Musa acuminata], gene not recorded; activated by phosphate; inhibited by 3-phospho-D-glyceroyl phosphate, 2-phosphoglycolate, ADP, 2-phospho-D-glycerate, phosphoenolpyruvate; located in plastid; evidence: PMID 12721855. Note: Two enzymes with ATP-dependent fructose 6-phosphate 1-phosphotransferase activity (PFK) resolved into distinct peaks by FPLC were isolated from clarified extracts of Musa acuminata fruits (which had been treated with ethene and allowed to ripen for five days at 25°C). The first peak named PFK I (this enzyme) was purified 375-fold to a final specific activity of 6.0 units.mg^-1. Both isoforms (PFK I and PFK II) were unstable and could not be purified beyond gel filtration FPLC. However, since the unpure preparations were devoid of contaminating activities (listed in ), the preparations were considered suitable for further kinetic characterization. No activity was detected when β-D-fructofuranose 6-phosphate was replaced by β-D-glucose 6-phosphate, β-D-glucopyranose 1-phosphate or β-D-fructofuranose 1-phosphate. Positive cooperativity was demonstrated for β-D-fructofuranose 6-phosphate, whereas ATP binding followed Michaelis-Menten kinetics. Alternative nucleoside triphosphates can be used in place of ATP, but, when ADP, UDP or PPi were used, no activity was detected. This peak is thought to correspond to the plastidic form of the enzyme.
   enzyme: 6-phosphofructokinase [Ricinus communis], gene not recorded; inhibited by ATP; evidence: PMID 6448583, 6448584, 16667239. Note: A cytoplasmic enzyme with ATP:fructose 6-phosphate 1-phosphotransferase (PFK) was isolated from crude endosperm extracts of Ricinus communis [PMID 6448583, 16667239]. The enzyme has a broad pH optimum from 6.7 to 8.3.
   enzyme: 6-phosphofructokinase [Ricinus communis], gene not recorded; inhibited by ATP; evidence: PMID 16667239. Note: A cytoplasmic enzyme with ATP:fructose 6-phosphate 1-phosphotransferase (PFK) was isolated from the leaf of Ricinus communis. The enzyme was shown to be less stable than its chloroplastic counterpart (see chloroplastic 6-phosphofructokinase|; this is in contrast to what had been observed for cucumber PFKs, where the cytosolic isoform was the more stable ). The enzyme exhibits hyperbolic ATP saturation and hyperbolic β-D-fructofuranose 6-phosphate saturation kinetics at both pH 7.0 and pH 8.0, and its kinetics are similar at both pH values. The enzyme is extremely unstable and loses 70% of its activity when stored at 4°C for 20 h. The enzyme is most stable when in presence of 5 mM MgCl2 and 20% (v/v) ethylene glycol.
   follows step 1
5. β-D-fructofuranose 1,6-bisphosphate <=> glycerone phosphate + D-glyceraldehyde 3-phosphate (EC 4.1.2.13; F16ALDOLASE-RXN)
   enzyme: fructose-1,6-bisphosphate aldolase [Zea mays], gene not recorded (protein chloroplastic fructose-bisphosphate aldolase); evidence: PMID 16664617. Note: A chloroplastic enzyme with fructose-1,6-bisphosphate aldolase activity was isolated from the leaves of well developed corn (Zea mays L. Inrafrueh) plants. This enzyme was separated from its cytosolic homolog isolated simultaneously (see cytosolic fructose-bisphosphate aldolase). In addition to fructose-1,6-bisphosphate, the enzyme was shown to catalyze the aldol cleavage of fructose-1-phosphate. The chrloroplastic enzyme represented 95.5% of the total leaf aldolase activity. Additionally, this chloroplast aldolase was shown to have a Km (F1,6P) value 5 times higher than that of the cytosol aldolase. However, the Km (F1P) values for either enzymes are relatively similar.
   enzyme: fructose-1,6-bisphosphate aldolase [Pisum sativum], gene not recorded (protein cytosolic fructose-bisphosphate aldolase); evidence: PMID 16664617. Note: A cytosolic enzyme with fructose-1,6-bisphosphate aldolase activity was isolated from the shoots of well developed pea (Pisum sativum) plants. This enzyme was separated from its plastidic homolog isolated simultaneously (see chloroplastic fructose-bisphosphate aldolase). In addition to β-D-fructofuranose 1,6-bisphosphate, the enzyme was shown to catalyze the aldol cleavage of β-D-fructofuranose 1-phosphate. The cytosolic enzyme represented 9% of the total leaf aldolase activity. Additionally, this cytosol aldolase was shown to have a Km (F1,6P) value 5 times smaller than that of the chloroplast aldolase. However, the Km (F1P) values for either enzymes are relatively similar.
   enzyme: fructose-1,6-biphosphate aldolase [Pisum sativum], gene not recorded. Note: Fructose-1,6-biphosphate aldolase isolated from Pisum sativum is a homotetrameric class I aldolase (activity independent upon divalent cations) which was shown to catalyze the reversible cleavage of fructose-1,6-biphosphate into glyceraldehyde-3-phosphate and dihydroxyacetone. Like many other aldolases this enzyme could convert both fructose-1,6-biphosphate and fructose-1-phosphate.
   enzyme: fructose-1,6-bisphosphate aldolase [Pisum sativum], gene not recorded (protein chloroplastic fructose-bisphosphate aldolase); evidence: PMID 16664617. Note: A chloroplastic enzyme with fructose-1,6-bisphosphate aldolase activity was isolated from the shoots of well developed pea (Pisum sativum) plants. This enzyme was separated from its cytosolic homolog isolated simultaneously (see cytosolic fructose-bisphosphate aldolase). In addition to β-D-fructofuranose 1,6-bisphosphate, the enzyme was shown to catalyze the aldol cleavage of β-D-fructofuranose 1-phosphate. The chrloroplastic enzyme represented 91% of the total leaf aldolase activity. Additionally, this chloroplast aldolase was shown to have a Km (F1,6P) value 5 times higher than that of the cytosol aldolase. However, the Km (F1P) values for either enzymes are relatively similar.
   enzyme: fructose-1,6-bisphosphate aldolase [Vigna radiata], gene not recorded; inhibited by ATP, D-ribose 5-phosphate (competitive), ADP (competitive), AMP (competitive); evidence: PMID 15896364. Note: A cytosolic class I (non-metal requiring) fructose-1,6-bisphosphate aldolase was isolated from 30 h-germinated Mung beans (Vigna radiata). The enzyme was purified 1078-fold to a final specific activity of 15.1 U.mg-1. The native enzyme appears to be a homotetramer of 160 kDa (assessed by gel filtration). In addition to β-D-fructofuranose 1,6-bisphosphate, it was shown that the enzyme could also catalyze the aldol cleavage of D-sedoheptulose 1,7-bisphosphate. The enzyme was, however, unable to catalyze the conversion of β-D-fructofuranose 1-phosphate and β-D-fructofuranose 6-phosphate.
   enzyme: fructose-1,6-bisphosphate aldolase [Spinacia oleracea], gene not recorded (protein cytosolic fructose-bisphosphate aldolase); evidence: PMID 16664617. Note: A cytosolic enzyme with fructose-1,6-bisphosphate aldolase activity was isolated from the leaves of well developed spinach (Spinacia oleracea L. Monopa) plants. This enzyme was separated from its plastidic homolog isolated simultaneously (see chloroplastic fructose-bisphosphate aldolase). In addition to β-D-fructofuranose 1,6-bisphosphate, the enzyme was shown to catalyze the aldol cleavage of β-D-fructofuranose 1-phosphate. The cytosolic enzyme represented 8% of the total leaf aldolase activity. Additionally, this cytosol aldolase was shown to have a Km (F1,6P) value 5 times smaller than that of the chloroplast aldolase. However, the Km (F1P) values for either enzymes are relatively similar.
   enzyme: fructose-1,6-bisphosphate aldolase [Spinacia oleracea], gene not recorded (protein chloroplastic fructose-bisphosphate aldolase); evidence: PMID 16664617. Note: A chloroplastic enzyme with fructose-1,6-bisphosphate aldolase activity was isolated from the leaves of well developed spinach (Spinacia oleracea L. Monopa) plants. This enzyme was separated from its cytosolic homolog isolated simultaneously (see cytosolic fructose-bisphosphate aldolase). In addition to β-D-fructofuranose 1,6-bisphosphate, the enzyme was shown to catalyze the aldol cleavage of β-D-fructofuranose 1-phosphate. The chrloroplastic enzyme represented 92% of the total leaf aldolase activity. Additionally, this chloroplast aldolase was shown to have a Km (F1,6P) value 5 times higher than that of the cytosol aldolase. However, the Km (F1P) values for either enzymes are relatively similar.
   enzyme: fructose-1,6-biphosphate aldolase [Ricinus communis], gene not recorded; activated by D-ribose 5-phosphate; inhibited by D-gluconate 6-phosphate, dehydroascorbate, phosphoenolpyruvate; evidence: PMID 9675026. Note: Fructose-1,6-biphosphate aldolase isolated from the endosperm of Ricinus communis seeds is a homotetrameric class I aldolase (activity independent upon divalent cations) which was shown to catalyze the reversible cleavage of fructose-1,6-biphosphate into glyceraldehyde-3-phosphate and dihydroxyacetone. The purified protein was shown to be relatively heat stable losing 0 and 22% of its original activity when incubated for 5 min at 50 and 60?C, respectively.
   enzyme: fructose-1,6-bisphosphate aldolase [Triticum aestivum], gene not recorded (protein chloroplastic fructose-bisphosphate aldolase); evidence: PMID 16664617. Note: A chloroplastic enzyme with fructose-1,6-bisphosphate aldolase activity was isolated from the leaves of well developed wheat (Triticum aestivum L. Kolibri) plants. This enzyme was separated from its cytosolic homolog isolated simultaneously (see cytosolic fructose-bisphosphate aldolase). In addition to β-D-fructofuranose 1,6-bisphosphate, the enzyme was shown to catalyze the aldol cleavage of β-D-fructofuranose 1-phosphate. The chrloroplastic enzyme represented 86% of the total leaf aldolase activity. Additionally, this chloroplast aldolase was shown to have a Km (F1,6P) value 5 times higher than that of the cytosol aldolase. However, the Km (F1P) values for either enzymes are relatively similar.
   enzyme: fructose-1,6-phosphate aldolase [Zea mays], gene not recorded; evidence: PMID 2751305. Note: Fructose-1,6-biphosphate aldolase isolated from Zea mays subjected to anaerobiosis is a homotetrameric class I aldolase (activity independent upon divalent cations) which was shown to catalyze the reversible cleavage of fructose-1,6-biphosphate into glyceraldehyde-3-phosphate and dihydroxyacetone. Interestingly, this aldolase shows a high activity towards fructose-1,6-biphosphate and fructose-1-phosphate, suggesting that, at least under anaerobic conditions, fructose-1-phosphate may play an important role in glycolysis in C4 plants.
   enzyme: fructose-1,6-bisphosphate aldolase [Zea mays], gene not recorded (protein cytosolic fructose-bisphosphate aldolase); evidence: PMID 16664617. Note: A cytosolic enzyme with fructose-1,6-bisphosphate aldolase activity was isolated from the leaves of well developed corn (Zea mays L. Inrafrueh) plants. This enzyme was separated from its plastidic homolog isolated simultaneously (see chloroplastic fructose-bisphosphate aldolase). In addition to fructose-1,6-bisphosphate, the enzyme was shown to catalyze the aldol cleavage of fructose-1-phosphate. The cytosolic enzyme represented 4.5% of the total leaf aldolase activity. Additionally, this cytosol aldolase was shown to have a Km (F1,6P) value 5 times smaller than that of the chloroplast aldolase. However, the Km (F1P) values for either enzymes are relatively similar.
   enzyme: fructose-1,6-bisphosphate aldolase [Triticum aestivum], gene not recorded (protein cytosolic fructose-bisphosphate aldolase); evidence: PMID 16664617. Note: A cytosolic enzyme with fructose-1,6-bisphosphate aldolase activity was isolated from the leaves of well developed wheat (Triticum aestivum L. Kolibri) plants. This enzyme was separated from its plastidic homolog isolated simultaneously (see chloroplastic fructose-bisphosphate aldolase). In addition to β-D-fructofuranose 1,6-bisphosphate, the enzyme was shown to catalyze the aldol cleavage of β-D-fructofuranose 1-phosphate. The cytosolic enzyme represented 14% of the total leaf aldolase activity. Additionally, this cytosol aldolase was shown to have a Km (F1,6P) value 5 times smaller than that of the chloroplast aldolase. However, the Km (F1P) values for either enzymes are relatively similar.
6. glycerone phosphate <=> D-glyceraldehyde 3-phosphate (EC 5.3.1.1; TRIOSEPISOMERIZATION-RXN)
   enzyme: triose-phosphate isomerase [Arabidopsis thaliana], encoded by AT3G55440; evidence: PMID 12881492. Note: A triose-phosphate isomerase (TGI)-encoding gene of Arabidopsis thaliana was cloned through PCR amplification and expressed in E. coli from which recombinant enzymes were extracted. The enzyme proved to be very labile in the absence of bovine serum albumine (BSA) which, being rich in cysteine residues, serves as an antioxidant stabilizing agent. Under these conditions, the enzyme was shown to have triose-phosphate isomerase activity. The activity of the enzyme is reduced to less than 20% in the presence of 2.5 mM glutathione disulfide. This inactivation is reversible by addition of glutathione. In the absence of BSA or L-dithiothreitol, the recombinant enzyme was rapidly and irreversibly inactivated, suggesting that it is subject to spontaneous oxidation. This phenomenon is promoted by the addition of glutathione.
   enzyme: triosephosphate isomerase [Secale cereale], gene not recorded; inhibited by p-hydroxymercuribenzoate, copper sulfate, 2-phospho-D-glycerate (competitive), arsenate (competitive), iodoacetate. Note: A chloroplastic triose-phosphate isomerase (cpTGI) was isolated from the green leaves of six-day-old winter rye (Secale cereale L. cv.Petkus) plants. The protein was purified 256-fold to homogeneity and its kinetic properties assessed.
   enzyme: triosephosphate isomerase [Secale cereale], gene not recorded; inhibited by 2-phosphoglycolate (competitive), copper sulfate, p-hydroxymercuribenzoate, iodoacetate, arsenate (competitive). Note: A cytosolic triose-phosphate isomerase (cTGI) was isolated from the leaves of winter rye (Secale cereale L. cv.Petkus) plants. The protein was purified 369-fold to homogeneity and its kinetic properties assessed.
   enzyme: triose phosphate isomerase [Pisum sativum], gene not recorded; inhibited by ATP, succinate, β-D-fructofuranose 6-phosphate, β-D-fructofuranose 1,6-bisphosphate, 2-phosphoglycolate, β-D-glucose 6-phosphate, chloroacetol-phosphate (irreversible), α-D-glucopyranose 1-phosphate, 2-phospho-D-glycerate (competitive), citrate, 2,3-diphospho-D-glycerate (competitive), phosphoenolpyruvate (competitive), 3-phospho-D-glycerate (competitive). Note: Triose phosphate isomerases catalyze the reversible isomerization of D-glyceraldehyde-3-phosphate and dihydroxyacetone-phosphate. The isozyme isolated from Pisum sativum seeds shows a broad pH optimum from 6.8 to 8.8. The enzyme has been shown to have many inhibitors of which phosphoenolpyruvate (PEP), 2-P-glycerate, 3-P-glycerate and 2-P-glycolate were the strongest, with respective Ki values of 0.1 μM, 6 μM, 50 μM, and 0.6 μM. PEP and 2-P-glycolate were shown to protect the enzyme from inactivation by either heat or chloroacetol-P.
   enzyme: triose-phosphate isomerase [Arabidopsis thaliana], encoded by AT2G21170; located in chloroplast; evidence: PMID 20097871. Note: This enzyme appears to be important for allowing seedlings to make use of seed energy stores before they can become autotrophic. pdTPI had an activity of 32.2 nmol min^-1 mg^-1 when assayed in vitro. A ptPDI mutant with reduced transcript levels (SALK_152526) is severely stunted in growth. The seeds germinate at a rate comparable to wild type seeds but they begin to show aberrant phenotypes 3 to 4 days post-germination. Their cotyledons are paler and their primary roots are shorter than in wild type seedlings. The mutants have fewer chloroplasts per cell and the chloroplast differentiation seems to be delayed. They have fewer starch granules in their stroma. These mutants grow like wild type seedlings under dark-grown conditions. Light-grown pdtpi mutant tissue has roughly 40% less triose phosphate isomerase activity than comparable wild-type tissue. pdtpi seedlings also have elevated levels of glycerol, glycerol-3-phosphate, and dihydroxyacetone phosphate (DHAP) and reduced levels of glyceraldehyde-3-phosphate. The level of methylglyoxal (MG) is doubled in mutant seedlings. Total lipid content is slightly reduced, but there are notable differences between various lipid components (e.g. MGDG vs. DGDG). Overall the changes in composition indicate an enhancement of the eukaryotic galactolipid biosynthesis pathway and a decrease in the prokaryotic pathway variant. DHAP and MG accumulation in the mutant may be responsible for many of the aberrant phenotypes.

Identifier: GLYCOLYSIS
Pathway class: Glycolysis
Linked pathways: 3-phospho-D-glycerate -> glycolysis IV -> L-serine biosynthesis I; pyruvate -> pyruvate decarboxylation to acetyl CoA I -> Amino Acid Biosynthesis
References: PMID 17559894, 16664617

Summary:
General Information: The glycolysis pathway represented here is also known as the 'Embden-Meyerhof-Parnas pathway'. First identified in yeast cells and mammalian tissue, it is now also seen as the 'central' metabolic pathway in plants, and can be found, if at least in part, in all organisms. Glycolysis has evolved as a catabolic anaerobic pathway that fulfills two essential functions: i) it oxidizes hexoses to generate ATP, reductants and pyruvate, and ii) it is an amphibolic pathway (pathway that involves both catabolism and anabolism) because it can reversibly produce hexoses from various low-molecular weight molecules. The ultimate purpose of the pathway is to convert carbon in its reduced form in storage carbohydrates (e.g. glycogen, starch and simpler carbohydrates such as sucrose, D-glucose and D-galactose). In plants, glycolysis is the predominant pathway fueling respiration (see TCA cycle II (plants and fungi)) because, unlike animal mitochondria, plant mitochondria rarely respire fatty acids. In plants, this pathway occurs in two different subcellular locations: the cytosol and plastids, which are the sites of sucrose degradation III (sucrose invertase) and starch degradation I, respectively. Whereas the plastidic glycolysis pathway (this pathway) is identical to the conventional microbial glycolysis, the cytosolic pathway (see glycolysis IV (plant cytosol)) is slightly modified. These pathways can interact with one another though the action of highly selective transporters present in the inner plastid envelope. In chloroplasts in the dark, as well as in plastids of non-photosynthetic tissues, the primary function of glycolysis I (from glucose 6-phosphate) is the degradation of starch to generate carbon skeletons, reductants and ATP for anabolic pathways such as that of fatty acid biosynthesis initiation I via pyruvate decarboxylation to acetyl CoA. In the cytosol, the same products are generated from the degradation of sucrose via glycolysis IV (plant cytosol). In developing oil seeds, phosphoenoylpyruvate derived from glycolysis IV (plant cytosol) is transported from the cytosol to plastids, where it is further converted to pyruvate then acetyl-CoA to fuel fatty acid and oil biosynthesis[PMID 17892448, 17557808]. The pathway starts with β-D-glucose 6-phosphate, which is made available from a variety of sources (in the plant plastids, it results from starch degradation I). The first committed step of glycolysis is the reversible conversion of β-D-glucose 6-phosphate into β-D-fructofuranose 6-phosphate by an hexose phosphate isomerase, which changes the pyranose configuration of glucose into the furanose configuration of fructose. The second step is catalyzed by a phosphofructokinase in the presence of ATP; this step is irreversible (in the cytosol of plants, see sucrose degradation III (sucrose invertase), an alternative enzyme uses diphosphate instead of ATP). The third step is catalyzed by an aldolase which cleaves fructose 1,6-bisphosphate into interconvertable (they are keto-enol tautomers) two three-carbon fragments: D-glyceraldehyde 3-phosphate and dihydroxyacetone phosphate. The interconversion of these tautomers is facilitated by a triose phosphate isomerase. The following reaction, which adds one phosphate residue to D-glyceraldehyde 3-phosphate to form 1,3-bisphospho-D-glycerate, is freely reversible and requires NAD+ and phosphate. The next step releases one molecule of ATP during the conversion of 1,3-bisphospho-D-glycerate into 3-phospho-D-glycerate by a Mg2+-dependent glyceraldehyde-3-phosphate kinase. The next step requires little energy change and leads to the reversible transfer of a phosphate group from the 3- to the 2-hydroxyl group of glycerate, leading to the formation of 2-phospho-D-glycerate. The removal of a molecule of water by an enolase in the presence of Mg2+ converts 2-phospho-D-glycerate into phosphoenolpyruvate (PEP). The final step of glycolysis involves the ketolization of PEP to pyruvate by a pyruvate kinase, leading to the release of a molecule of ATP. Note on the sucrose-starch relationship: Sucrose and starch biosyntheses are compartmentalized. Sucrose is synthesized in the cytosol, whereas starch is produced in the plastids. The two metabolic route intersect however at the level of 3-phospho-D-glycerate, which can be translocated across the chloroplast membrane via a 3PGA/Pi translocator.
